ZSCAN23: innate immunity interactions
Curated in InnateDB. Organism: Homo sapiens.

ZNF434 interacts with ZSCAN23 (physical association). anti tag coimmunoprecipitation, epithelial cell, embryonic kidney cell line, PMID 26186194
ZSCAN20 interacts with ZSCAN23 (physical association). anti tag coimmunoprecipitation, epithelial cell, embryonic kidney cell line, PMID 26186194